Organism: Bifidobacterium angulatum DSM 20098
Source: RegPrecise 3
Regulator type: RNA regulatory element
Size: 11 genes in 4 operons
Method: comparative genomics reconstruction; positions are relative to the first gene's start codon

Regulated operons:
- ykoE-ykoD-ykoC. Element: GGCAATGACACGGGA... at -125 (score 46.3). Genes: ykoE (BIFANG_01019): Substrate-specific component YkoE of thiamin-regulated ECF transporter for HydroxyMethylPyrimidine; ykoD (BIFANG_01020): Duplicated ATPase component YkoD of energizing module of thiamin-regulated ECF transporter for HydroxyMethylPyrimidine; ykoC (BIFANG_01021): Transmembrane component YkoC of energizing module of thiamin-regulated ECF transporter for HydroxyMethylPyrimidine.
- thiS-thiF-thiG. Element: GCACAACCGAACGGG... at -265 (score 37.5). Genes: thiS (BIFANG_00619): Sulfur carrier protein ThiS; thiF (BIFANG_00618): Sulfur carrier protein adenylyltransferase ThiF; thiG (BIFANG_00617): Thiazole biosynthesis protein ThiG.
- tenA. Element: GCAAATTGCAGGGGA... at -118 (score 56.2). Genes: tenA (BIFANG_01057): Thiaminase II (EC 3.5.99.2).
- thiM-thiEC-thiD-COG0011. Element: TGTACATGCAGGGGG... at -100 (score 56.8). Genes: thiM (BIFANG_01690): Hydroxyethylthiazole kinase (EC 2.7.1.50); thiEC (BIFANG_01691): Thiamin-phosphate pyrophosphorylase (EC 2.5.1.3) / Thiamin biosynthesis protein ThiC; thiD (BIFANG_01692): Phosphomethylpyrimidine kinase (EC 2.7.4.7); COG0011 (BIFANG_01693): Thiamin/hydroxymethyl pyrimidine-binding protein-like, putative.

Regulon: TPP regulon
Biological process: Thiamine biosynthesis
Effector: Thiamine pyrophosphate
Regulator family: RF00059
Regulog: TPP - Bifidobacteriaceae
